Class: enzyme

Ligands:
compound 12e [PMID: 18605714] (inhibitor, inhibition; pIC50 7.3; human; PMID 18605714)

Target: sPLA2-2F
Family: Phospholipase A2
Genes: human PLA2G2F; mouse Pla2g2f; rat Pla2g2f